Ortholog: (S)-2-hydroxyglutarate dehydrogenase
KEGG ortholog K15736
Symbol: lhgO
EC: 1.1.5.13

[Reactions catalysed]
  (S)-2-Hydroxyglutarate + Quinone <=> 2-Oxoglutarate + Hydroquinone (R12217)

[Pathways]
  Lysine degradation (map00310)
  Metabolic pathways (map01100)
  Microbial metabolism in diverse environments (map01120)

[Modules]
  Lysine degradation, bacteria, L-lysine => succinate (M00956)
  Lysine degradation, bacteria, L-lysine => glutarate => succinate/acetyl-CoA (M00957)

[Functional classification]
  Enzymes > 1. Oxidoreductases > 1.1  Acting on the CH-OH group of donors > 1.1.5  With a quinone or similar compound as acceptor > 1.1.5.13  (S)-2-hydroxyglutarate dehydrogenase

[Genes in model organisms]
  Escherichia coli K-12 MG1655: lhgD
  Synechocystis sp. PCC 6803: sll1495

[Cross-references]
  COG: COG0579
  GO: 0034419

[References]
  Kalliri E et al. Identification of Escherichia coli YgaF as an L-2-hydroxyglutarate oxidase. J Bacteriol 190:3793-8 (2008) doi:10.1128/JB.01977-07
  Knorr S et al. Widespread bacterial lysine degradation proceeding via glutarate and L-2-hydroxyglutarate. Nat Commun 9:5071 (2018) doi:10.1038/s41467-018-07563-6
